Reaction: (E)-3-(indol-3-yl)acrylate (MNXM1368685) + a reduced electron-transfer flavoprotein (MNXM2229) = an oxidized electron-transfer flavoprotein (MNXM53428) + indole-3-propanoate (MNXM57347)
Not balanced or not checked.
Compounds:
- (E)-3-(indol-3-yl)acrylate (MNXM1368685; chebi:131929), C11H8NO2, charge -1, SMILES O=C([O-])/C=C/C1=CNC2=C1C=CC=C2
- a reduced electron-transfer flavoprotein (MNXM2229; metacycM:ETF-Reduced), C13H13N4O2*, charge 0, SMILES [*]CN1C2=C(C=C(C)C(C)=C2)NC2=C1NC(=O)NC2=O
- an oxidized electron-transfer flavoprotein (MNXM53428; metacycM:ETF-Oxidized), C13H10N4O2*, charge -1, SMILES [*]CN1C2=CC(C)=C(C)C=C2N=C2C(=O)[N-]C(=O)N=C21
- indole-3-propanoate (MNXM57347; chebi:82916), C11H10NO2, charge -1, SMILES O=C([O-])CCC1=CNC2=C1C=CC=C2

The same reaction in each source database:
- MetaCyc: 3-(1H-indol-3-yl)propanoate + an oxidized electron-transfer flavoprotein + H+ <= 3-(indol-3-yl)acrylate + a reduced electron-transfer flavoprotein
- ModelSEED: H+ + ETF-Oxidized + indole-3-propionate = 3-(3-indolyl)acrylic acid + ETF-Reduced

Names: 3-(aryl)acrylate reductase
EC numbers: 1.3.8.15 (3-(aryl)acrylate reductase)
Source identifiers: MetaCyc RXN-19885, ModelSEED rxn45361
MetaNetX MNXR186259
